A KEGG ortholog group

Reactions catalysed
(S)-2-Phenyloxirane <=> Phenylacetaldehyde (R10697)

Pathways
Styrene degradation (map00643)
Metabolic pathways (map01100)
Microbial metabolism in diverse environments (map01120)

Functional classification
Enzymes > 5. Isomerases > 5.3  Intramolecular oxidoreductases > 5.3.99  Other intramolecular oxidoreductases > 5.3.99.7  this ortholog

The ortholog described above: styrene-oxide isomerase
KEGG ortholog K18312
Symbol: styC
EC: 5.3.99.7

Cross-references
GO: 0018846

References
Panke S et al. Towards a biocatalyst for (S)-styrene oxide production: characterization of the styrene degradation pathway of Pseudomonas sp. strain VLB120. Appl Environ Microbiol 64:2032-43 (1998) PMID:9603811
